Organism: Homo sapiens

Ligands in cell-cell communication lists:
1. BTNL9 (Butyrophilin-like protein 9): listed by Cellinker (via LIANA), NicheNet v2
2. [this receptor] (Leucine-rich repeat and fibronectin type-III domain-containing protein 5): listed by ConnectomeDB2025, connectomeDB2020; secreted ligand; inferred from the human pair; PMID 18227064
3. TNFRSF14 (Tumor necrosis factor receptor superfamily member 14): listed by Cellinker (via LIANA), NicheNet v2
4. PTPRD (Receptor-type tyrosine-protein phosphatase delta): listed by Cellinker (via LIANA); most lists have ligand and receptor the other way round
5. PTPRF (Receptor-type tyrosine-protein phosphatase F): listed by Cellinker (via LIANA); most lists have ligand and receptor the other way round
6. PTPRS (Receptor-type tyrosine-protein phosphatase S): listed by Cellinker (via LIANA); most lists have ligand and receptor the other way round
7. TIE1 (Tyrosine-protein kinase receptor Tie-1): listed by Cellinker (via LIANA)

Receptor: LRFN5
Protein name: Leucine-rich repeat and fibronectin type-III domain-containing protein 5